# PICK1
Type: protein
Organism: Homo sapiens
Identifier: Q9NRD5
Protein name: PRKCA-binding protein

Curated causal relations that act on it:
1. RAB39B (Ras-related protein Rab-39B) up-regulates the activity of PICK1 by binding.
  Evidence (PMID 25784538; Chlorocebus aethiops, COS-7 cell): GTP-bound RAB39B interacts with PICK1. In line with evidence that PICK1 can dimerize, the structural model suggests that dimerization of PICK1 is a prerequisite for simultaneous recognition of both RAB39B and GluA2 each by one of the PICK1 molecules in the PICK1 dimer (Fig. 6a–c). The existence of such complex is supported by our co-immunoprecipitation experiments shown above.
2. UNC5A (Netrin receptor UNC5A) up-regulates the activity of PICK1 by binding.
  Evidence (PMID 16554470; Rattus norvegicus, hippocampal cell line): Recently, our laboratory showed that UNC5A is coimmunoprecipitated with PICK1 and PKCα. Moreover, we demonstrated that the association of PKCα with UNC5A depends on the activation of PKCα and the ability of UNC5A to bind PICK1